Reaction: 2 FERRICYTOCHROME-B5 + 7-dehydrodesmosterol + 2 H2O = 2 FERROCYTOCHROME-B5 + 5alpha-cholesta-7,24-dien-3beta-ol + O2
Not balanced or not checked.
Compounds:
- FERRICYTOCHROME-B5 (MNXM726595; seedM:cpd27029), C34H30FeN4O4*, charge -1, SMILES [*][Fe-]123N4C5=CC6=C(C=C)C(C)=C(C=C7C(C)=C(CCC(=O)[O-])C(=[N+]71)[CH+]C1=C(CCC(=O)[O-])C(C)=C(C=C4C(C=C)=C5C)N12)N63
- 7-dehydrodesmosterol (MNXM941; chebi:27910), C27H42O, charge 0, SMILES CC(C)=CCC[C@@H](C)[C@H]1CC[C@H]2C3=CC=C4C[C@@H](O)CC[C@]4(C)[C@H]3CC[C@]12C
- H2O (WATER; mnx:WATER), H2O, charge 0, SMILES [H]O[H]
- FERROCYTOCHROME-B5 (MNXM726613; seedM:cpd27031), C34H30FeN4O4*, charge -2, SMILES [*][Fe-2]123N4C5=CC6=C(C=C)C(C)=C(C=C7C(C)=C(CCC(=O)[O-])C(=[N+]71)[CH+]C1=C(CCC(=O)[O-])C(C)=C(C=C4C(C=C)=C5C)N12)N63
- 5alpha-cholesta-7,24-dien-3beta-ol (MNXM730468; chebi:16290), C27H44O, charge 0, SMILES CC(C)=CCC[C@@H](C)[C@H]1CC[C@H]2C3=CC[C@H]4C[C@@H](O)CC[C@]4(C)[C@H]3CC[C@]12C
- O2 (MNXM735438; chebi:15379), O2, charge 0, SMILES O=O

The same reaction in each source database:
- ModelSEED: O2 + 2 H+ + 5alpha-Cholesta-7,24-dien-3beta-ol + 2 FERROCYTOCHROME-B5 = 2 H2O + 7-Dehydrodesmosterol + 2 FERRICYTOCHROME-B5

Names: Delta(7)-sterol 5(6)-desaturase
EC numbers: 1.14.19.20 (Delta(7)-sterol 5(6)-desaturase)
Source identifiers: ModelSEED rxn42628
MetaNetX MNXR184719
